MNXR146286: Unspecific Monooxygenase

Reaction: H(+) (MNXM1) + 17beta-estradiol (MNXM733896) + O2 (MNXM735438) + NADPH (MNXM738702) = NADP(+) (MNXM5) + 2-hydroxy-17beta-estradiol (MNXM733546) + H2O (WATER)
Mass and charge balanced.
Compounds:
- H(+) (MNXM1; mnx:PROTON), H, charge 1, SMILES [H+]
- 17beta-estradiol (MNXM733896; chebi:16469), C18H24O2, charge 0, SMILES C[C@]12CC[C@@H]3C4=CC=C(O)C=C4CC[C@H]3[C@@H]1CC[C@@H]2O
- O2 (MNXM735438; chebi:15379), O2, charge 0, SMILES O=O
- NADPH (MNXM738702; chebi:57783), C21H26N7O17P3, charge -4, SMILES NC(=O)C1=CN([C@@H]2O[C@H](COP(=O)([O-])OP(=O)([O-])OC[C@H]3O[C@@H](N4C=NC5=C4N=CN=C5N)[C@H](OP(=O)([O-])[O-])[C@@H]3O)[C@@H](O)[C@H]2O)C=CC1
- NADP(+) (MNXM5; chebi:58349), C21H25N7O17P3, charge -3, SMILES NC(=O)C1=CC=C[N+]([C@@H]2O[C@H](COP(=O)([O-])OP(=O)([O-])OC[C@H]3O[C@@H](N4C=NC5=C4N=CN=C5N)[C@H](OP(=O)([O-])[O-])[C@@H]3O)[C@@H](O)[C@H]2O)=C1
- 2-hydroxy-17beta-estradiol (MNXM733546; chebi:28744), C18H24O3, charge 0, SMILES C[C@]12CC[C@@H]3C4=C(C=C(O)C(O)=C4)CC[C@H]3[C@@H]1CC[C@@H]2O
- H2O (WATER; mnx:WATER), H2O, charge 0, SMILES [H]O[H]
EC numbers: 1.14.14.1 (unspecific monooxygenase)

The same reaction in each source database:
- BiGG RE3013C (Unspecific Monooxygenase): H2O H2O + Nicotinamide adenine dinucleotide phosphate + 2-Hydroxyestradiol-17beta = H+ + Nicotinamide adenine dinucleotide phosphate - reduced + O2 O2 + Estradiol c
- BiGG RE3013R (RE3013): H2O H2O + Nicotinamide adenine dinucleotide phosphate + 2-Hydroxyestradiol-17beta = H+ + Nicotinamide adenine dinucleotide phosphate - reduced + O2 O2 + Estradiol c
- KEGG R03090: Estradiol-17beta + H+ + Oxygen + NADPH <=> 2-Hydroxyestradiol + NADP+ + H2O
- SABIO-RK 2930: H+ + NADPH + O2 + Estradiol-17beta = H2O + NADP+ + 2-Hydroxyestradiol-17beta
- ModelSEED rxn02216 (R03090): NADPH + O2 + H+ + Estradiol = H2O + NADP + 2-OH-Estradiol
- VMH RE3013C: O2 + h + Nicotinamide adenine dinucleotide phosphate - reduced + estradiol => Water + Nicotinamide adenine dinucleotide phosphate + 2-Hydroxyestradiol-17beta
- VMH RE3013R: O2 + h + Nicotinamide adenine dinucleotide phosphate - reduced + estradiol => Water + Nicotinamide adenine dinucleotide phosphate + 2-Hydroxyestradiol-17beta
